# References for The Channel-forming Histatin Antimicrobial Peptide (Histatin) Family (TC 1.C.79)

Adhikari, S., T.I. Alahmadi, Z. Gong, and A.J. Karlsson. (2018). Expression of Cell-Penetrating Peptides Fused to Protein Cargo. J. Mol. Microbiol. Biotechnol. 28: 159-168.
Crosara, K.T.B., E.B. Moffa, Y. Xiao, and W.L. Siqueira. (2018). Merging in-silico and in vitro salivary protein complex partners using the STRING database: A tutorial. J Proteomics 171: 87-94.
Gusman, H., J. Travis, E.J. Helmerhorst, J. Potempa, R.F. Troxler, and F.G. Oppenheim. (2001). Salivary histatin 5 is an inhibitor of both host and bacterial enzymes implicated in periodontal disease. Infect. Immun. 69: 1402-1408.
Koshlukova, S.E., T.L. Lloyd, M.W. Araujo, and M. Edgerton. (1999). Salivary histatin 5 induces non-lytic release of ATP from Candida albicans leading to cell death. J. Biol. Chem. 274: 18872-18879.
Puri, S. and M. Edgerton. (2014). How does it kill?: understanding the candidacidal mechanism of salivary histatin 5. Eukaryot. Cell. 13: 958-964.
Torres, P., M. Castro, M. Reyes, and V.A. Torres. (2018). Histatins, wound healing, and cell migration. Oral Dis 24: 1150-1160.
Tsai, H., P.A. Raj, and L.A. Bobek. (1996). Candidacidal activity of recombinant human salivary histatin-5 and variants. Infect. Immun. 64: 5000-5007.
Veerman, E.C., M. Valentijn-Benz, K. Nazmi, A.L. Ruissen, E. Walgreen-Weterings, J. van Marle, A.B. Doust, W. van't Hof, J.G. Bolscher, and A.V. Amerongen. (2007). Energy depletion protects Candida albicans against antimicrobial peptides by ritcidifying its cell membrane. J. Biol. Chem. 282: 18831-18841.